Schematic pathway predicting the role of sodium acetate-induced genes in G
Enhanced Ganoderic Acids Accumulation and Transcriptional Responses of Biosynthetic Genes in Ganoderma lucidum Fruiting Bodies by Elicitation Supplementation. Li Meng, et al. Int J Mol Sci. 2019 Jun;20(11):2830. PMC6600565, F8

Schematic pathway predicting the role of sodium acetate-induced genes in G. lucidum. Dashed lines indicate steps consisting of multiple enzyme reactions. CaM, calmodulin; CnA, calcineurin subunit A; acs, acetyl-CoA synthetase; hmgs, hydroxymethylglutaryl-CoA synthase; fps, farnesyl pyrophosphate synthase; sqs, squalene synthase; GAs, ganoderic acid. Symbols: increasing effect.
